Caption: Schematic representation of the potential links between diabetes, glucose metabolites, and pro-inflammatory effects in macrophages. Macrophages rely heavily on glycolysis as an energy source, both under aerobic and anaerobic conditions. Diabetes is likely to increase glucose uptake in macrophages. Cytokines and pathogens also stimulate glycolysis by increasing expression of GLUT1, G6PD, and PFKFB3. Diabetes could therefore potentially stimulate glucose flux in macrophages through two mechanisms, by a direct effect through hyperglycemia, and by promoting a pro-inflammatory environment, which in turn further enhances glucose metabolism in a self-perpetuating cycle. Recent research shows that the pro-inflammatory phenotype of macrophages associated with diabetes might be due to increased glucose flux through the polyol/sorbitol pathway, the pentose phosphate pathway, and/or glycolysis, whereas mitochondrial respiration does not appear to affect the pro-inflammatory phenotype. The polyol/sorbitol pathway and pentose phosphate pathway both feed into glycolysis (as indicated by the gray box) and therefore could contribute to the increased flux through glycolysis.
Paper: Diabetic vascular disease and the potential role of macrophage glucose metabolism. TOMOHIRO NISHIZAWA, et al. Ann Med. ;44(6):555-563. PMC3430835, F1
Pathway figure: Schematic representation of the potential links between diabetes, glucose metabolites, and pro-inflammatory effects in macrophages
